1,4-diketo-2-naphthoate (cpd32473) in ModelSEED biochemistry

formula C11H5O4, charge -1, mass 201.158; SMILES O=C([O-])C1=CC(=O)c2ccccc2C1=O; InChIKey UZSCBEJDBQICON-UHFFFAOYSA-M

Synonyms: 1,4-dioxo-1,4-dihydronaphthalene-2-carboxylate; 1,4-dioxo-2-naphthoate; 2-carboxy-1,4-naphthoquinone

MetaCyc CPD-18334; ChEBI 87842

Formed in:
- 1-4-Dihydroxy-2-naphthoate + Acceptor <=> Donor-H2 + 1,4-diketo-2-naphthoate (rxn42688)
Consumed in:
- H+ + Phytyl diphosphate + 1,4-diketo-2-naphthoate => CO2 + PPi + Demethylphylloquinone (rxn44318, EC 2.5.1.130)